TSPAN9
Organism: Homo sapiens
Identifier: O75954
Protein name: Tetraspanin-9

Regulation collected from pathway and interaction resources:
- AR (Androgen receptor) regulates transcription of TSPAN9 [HTRIdb; PMID 20610535]
- FOXO3 (Forkhead box protein O3) induces transcription of TSPAN9 [TFactS; PMID 18239069]

Intercellular roles and location: cell surface, extracellular, intracellular, plasma membrane transmembrane, receptor, transmembrane